Automatic matches of the figure's words to Homo sapiens gene names (unchecked): CTSK, NFATC1, 100187907, TRAF6, RUNX2, BMP2, SMAD1, SMAD5, SMAD4, CTNNB1

Caption: Signaling pathways in osteogenesis and osteoclastogenesis. Osteoblasts produce RANKL that is either neutralized by circulating OPG or triggers a signaling cascade involving TRAF6 and MAPK which activates transcription factors (NFATc1 and NF-κB) for bone resorption. SMAD-dependent BMP signaling involves a complex containing Smad4 which translocate into the nucleus to trigger osteogenesis. SMAD4 also binds to FZD promoter and activates Wnt signaling pathways [64]. Binding of Wnt ligand to frizzled (FZD) receptors initiates Wnt β-catenin signaling pathway. Ligand binding activates adenylate cyclase (AC) that convert ATP to cAMP which ultimately binds to protein kinase A (PKA) to phosphorylate cAMP response element binding protein (CREB) at Ser133 site to control gene expression
Paper: Emerging Roles of Natural Compounds in Osteoporosis: Regulation, Molecular Mechanisms and Bone Regeneration. Sidra Ilyas, et al. Pharmaceuticals (Basel). 2024 Aug;17(8). PMC11356869, F1
Pathway figure: Signaling pathways in osteogenesis and osteoclastogenesis
